Possible Homo sapiens genes, matched automatically to the figure's text: MTOR, MAPKAP1, MLST8, RICTOR, RPTOR, TELO2, TTI1, DEPTOR, EIF4EBP1, AKT1, EIF4E, EIF4E1B, CHUK

Caption: Superimposing mTOR signaling subgraphs from KEGG and WikiPathways. A deeper analysis performed using PathMe Viewer to visualize mTOR signaling subgraphs can be seen highlighting interactions present in a KEGG only and b KEGG and WikiPathways. The contribution of WikiPathways onto the pathway found in KEGG is highlighted in orange. Neither agreements nor discrepancies in topology are noted between these subgraphs though there are overlapping genes (e.g., mTOR, RICTOR, EIF4EBP1, etc.). Instead, subgraph a) is complemented by additional interactions superimposed onto the network, as visualized in subgraph b)
Paper: PathMe: merging and exploring mechanistic pathway knowledge. Daniel Domingo-Fernández, et al. BMC Bioinformatics. 2019;20:243. PMC6521546, F5
Pathway figure: Superimposing mTOR signaling subgraphs from KEGG and WikiPathways
